Local Protein Synthesis and Spine Morphogenesis: Fragile X Syndrome and Beyond.
Local Protein Synthesis and Spine Morphogenesis: Fragile X Syndrome and Beyond. Aaron W. Grossman, et al. J Neurosci. 2006 Jul 5;26(27):7151-7155. PMC6673953, Figure 1

Synaptic stimulation can act via ionotropic glutamate receptors (AMPA/NMDA; 1a) and mGluRs (1b) and can initiate translation (2) of locally synthesized proteins (3; shown in yellow), including regulators (underlined red text) and plastic structural elements (black text). Both broad categories of proteins can interact with a Rho GTPase pathway (4; simplified here for illustration purposes), affecting morphology through rearrangement of actin filaments (5). Locally synthesized proteins can thereby interact to assemble or reorganize the spine, regulating function and affecting future spine morphogenesis (see text for details). NMDAR, NMDA receptor; AMPAR, AMPA receptor; PAK, α-p-21-activated kinase; LIMK, LIM-kinase; IP3R, IP3 receptor; sER, smooth endoplasmic reticulum.
